Organism: Arabidopsis thaliana

Receptors in cell-cell communication lists:
1. PHT1;4: listed by PlantPhoneDB; from interactome2.0

Ligand: AT3G19020